Organism: Homo sapiens
Source: CollecTRI2
Regulator class: DNA-binding transcription factor
Content: signed links from curated resources and from text mining of abstracts (ExTRI2); counts in brackets are statements of an increase or a decrease

Activated targets (4):
- POU5F1 (POU class 5 homeobox 1): ExTRI2; PMID 34957631
- EGFR (epidermal growth factor receptor): ExTRI2; PMID 34957631
- NANOG (Nanog homeobox): ExTRI2; PMID 34957631
- SOX2 (SRY-box transcription factor 2): ExTRI2; PMID 34957631

Regulator: ZNF852 (zinc finger protein 852)
